MNXR205830: reaction in the MetaNetX namespace

Reaction: Isoleucyl-Arginyl-Isoleucine + 2 H2O = 2 L-isoleucine + L-arginine
Mass and charge balanced.
Compounds:
- Isoleucyl-Arginyl-Isoleucine (MNXM1560628; vmhM:ileargile), C18H37N6O4, charge 1, SMILES [H]/N=C(/N)NCCCC(N=C(O)C([NH3+])C(C)CC)C(O)=NC(C(=O)O)C(C)CC
- H2O (WATER; mnx:WATER), H2O, charge 0, SMILES [H]O[H]
- L-isoleucine (MNXM728337; chebi:58045), C6H13NO2, charge 0, SMILES CC[C@H](C)[C@H]([NH3+])C(=O)[O-]
- L-arginine (MNXM739527; chebi:32682), C6H15N4O2, charge 1, SMILES NC(=[NH2+])NCCC[C@H]([NH3+])C(=O)[O-]

The same reaction in each source database:
- VMH ILEARGILEr: 2 Water + Isoleucyl-Arginyl-Isoleucine => L-arginine + 2 L-isoleucine
